# Salbostatin 6'-phosphate + H2O <=> Salbostatin + Orthophosphate
KEGG reaction R11251

[Equation]
Salbostatin 6'-phosphate + H2O <=> Salbostatin + Orthophosphate

[Compounds]
  H2O (C00001, H2O)
  Orthophosphate (C00009, H3PO4)
  Salbostatin (C17698, C13H23NO8)
  Salbostatin 6'-phosphate (C21211, C13H24NO11P)

[Substrate-product pairs]
  Salbostatin / Salbostatin 6'-phosphate (RC00017)

[Pathways]
  Acarbose and validamycin biosynthesis (map00525)
  Biosynthesis of secondary metabolites (map01110)

[Enzymes]
  (EC 3.1.3.-)

[Orthologs]
  salbostatin 6'-phosphate phosphatase (salE, K20440)
